Reaction: 3-hydroxy-(6Z,9Z,12Z)-hexadecatrienoyl-CoA + NAD(+) = 3-oxo-(6Z,9Z,12Z)-hexadecatrienoyl-CoA + NADH
Not balanced or not checked.

The same reaction in each source database:
- BiGG: H+ + Nicotinamide adenine dinucleotide - reduced + 3-oxo-(6Z,9Z,12Z)-hexadecatrienoyl-CoA = Nicotinamide adenine dinucleotide + 3-hydroxy-(6Z,9Z,12Z)-hexadecatrienoyl-CoA

Names: 3-hydroxacyl-CoA dehydrogenase (16:3 3-hydroxy-(6Z,9Z,12Z))

Source identifiers: BiGG HADH163_3H6Z9Z12Z_m
MetaNetX MNXR158048
